Relations between molecules in a Homo sapiens pathway from Biofactoid.
The pairs below are inferred automatically from reactions and complexes. Any citations are for those, not for the pair itself.

- Found in complexes with one another: AGO1, ESR1.

Genes (2): AGO1, ESR1

Pathway: Nuclear role for human Argonaute-1 as an estrogen-dependent transcription coactivator.